MNXR143183: Isopentadecanoyl-lipoteichoic acid synthesis (n=24), linked, glucose substituted

Reaction: 24 UDP + Isopentadecanoyllipoteichoic acid (n=24) = 24 UDP-alpha-D-glucose + Isopentadecanoyllipoteichoic acid (n=24)
Not balanced or not checked.
Compounds:
- UDP (MNXM1102128; chebi:58223), C9H11N2O12P2, charge -3, SMILES O=C1C=CN([C@@H]2O[C@H](COP(=O)([O-])OP(=O)([O-])[O-])[C@@H](O)[C@H]2O)C(=O)N1
- Isopentadecanoyllipoteichoic acid (n=24) (MNXM149085; biggM:isopeluc24)
- UDP-alpha-D-glucose (MNXM1364019; chebi:58885), C15H22N2O17P2, charge -2, SMILES O=C1C=CN([C@@H]2O[C@H](COP(=O)([O-])OP(=O)([O-])O[C@H]3O[C@H](CO)[C@@H](O)[C@H](O)[C@H]3O)[C@@H](O)[C@H]2O)C(=O)N1
- Isopentadecanoyllipoteichoic acid (n=24) (MNXM149086; biggM:isopensu24)

The same reaction in each source database:
- BiGG ITDLTAS (Isopentadecanoyl-lipoteichoic acid synthesis (n=24), linked, glucose substituted): 24 UDP C9H11N2O12P2 + Isopentadecanoyllipoteichoic acid (n=24) = 24 UDPglucose + Isopentadecanoyllipoteichoic acid (n=24)
